SphS sensory histidine kinase

Organism: Synechococcus elongatus PCC 7942
Source: SynelCyc 26.5

Identifier: PWY490-14
Pathway class: Signal transduction pathways
Evidence: experimental
References: PMID 8497200

Summary:
In Synechococcus elongatus the production of a subset of proteins is induced when it is grown in a phosphate-limited medium. This response to phosphate limitation is regulated by a pair of cyanobacterial two-component regulatory proteins, sphS (sensory-kinase) and sphR (response-regulator) [PMID 8497200].

Reactions in order:
1. SphS histidine kinase + ATP => SphS-Phis + ADP (RXN490-3622)
   no enzyme is linked to this step in the database
   follows step 2
2. SphS-Phis + SphR response-regulator => SphS histidine kinase + SphR-Pasp (RXN490-3623)
   no enzyme is linked to this step in the database

Genes (2): sphR, sphS
